A KEGG ortholog group

Pathways
* Oxidative phosphorylation (map00190)
* Metabolic pathways (map01100)

Modules
* F-type ATPase, eukaryotes (M00158)

The ortholog described above: F-type H+-transporting ATP synthase subunit e
KEGG ortholog K01549
Symbol: TIM11, ATP21

Genes in model organisms
* Saccharomyces cerevisiae (budding yeast): TIM11
* Schizosaccharomyces pombe (fission yeast): tim11

Cross-references
* TC: 3.A.2.1

References
* Arnold I et al. Yeast mitochondrial F1F0-ATP synthase exists as a dimer: identification of three dimer-specific subunits. EMBO J 17:7170-8 (1998) PMID:9857174
